PSMB9: pathway-derived functional interactions
Reactome functional interaction network. Organism: Homo sapiens.

PSMB9 is acted on by [expression control] HOXA9, IRF1, STAT1, STAT3.
PSMB9 is functionally linked, without direction, to [same complex, shared input] POMP, PSMA1, PSMA2, PSMA3, PSMA4, PSMA5, PSMA6, PSMA7, PSMB10, PSMB11, PSMB3, PSMB4, PSMB6, PSMB7, PSMB8, PSME1, PSME2, PSMG1, PSMG2.